MNXR177301: RXN-8735.c

Reaction: (-)-deoxypodophyllotoxin (MNXM11338) + H(+) (MNXM1) + O2 (MNXM735438) + NADPH (MNXM738702) = beta-peltatin (MNXM13300) + NADP(+) (MNXM5) + H2O (WATER)
Mass and charge balanced.
Compounds:
- (-)-deoxypodophyllotoxin (MNXM11338; chebi:4429), C22H22O7, charge 0, SMILES COC1=CC([C@@H]2C3=CC4=C(C=C3C[C@H]3COC(=O)[C@@H]32)OCO4)=CC(OC)=C1OC
- H(+) (MNXM1; mnx:PROTON), H, charge 1, SMILES [H+]
- O2 (MNXM735438; chebi:15379), O2, charge 0, SMILES O=O
- NADPH (MNXM738702; chebi:57783), C21H26N7O17P3, charge -4, SMILES NC(=O)C1=CN([C@@H]2O[C@H](COP(=O)([O-])OP(=O)([O-])OC[C@H]3O[C@@H](N4C=NC5=C4N=CN=C5N)[C@H](OP(=O)([O-])[O-])[C@@H]3O)[C@@H](O)[C@H]2O)C=CC1
- beta-peltatin (MNXM13300; chebi:74867), C22H22O8, charge 0, SMILES COC1=CC([C@@H]2C3=CC4=C(OCO4)C(O)=C3C[C@H]3COC(=O)[C@@H]32)=CC(OC)=C1OC
- NADP(+) (MNXM5; chebi:58349), C21H25N7O17P3, charge -3, SMILES NC(=O)C1=CC=C[N+]([C@@H]2O[C@H](COP(=O)([O-])OP(=O)([O-])OC[C@H]3O[C@@H](N4C=NC5=C4N=CN=C5N)[C@H](OP(=O)([O-])[O-])[C@@H]3O)[C@@H](O)[C@H]2O)=C1
- H2O (WATER; mnx:WATER), H2O, charge 0, SMILES [H]O[H]
EC numbers: 1.14.13.-

The same reaction in each source database:
- ModelSEED rxn25113 (RXN-8735.c): NADPH + O2 + H+ + Deoxypodophyllotoxin = H2O + NADP + beta-peltatin
